Operon: argO
Species: Escherichia coli K-12 MG1655
Database: RegulonDB 14.5
Location: 3068173-3068808, reverse strand
Promoter sequences: the transcription start is the capital letter

Genes in order:
1. argO (b2923): L-arginine exporter

Transcription units:
- argO, from promoter argOp (sigma70), start -28 from argO, sequence ctgattgccaattaatattatcaatttccgctaataacaatcccgcgatatagtctctgcAtcagatacttaattcggaat; activated by Lrp-L-leucine, ArgP-L-arginine. Weak evidence, PMID 9254708, 17504942, 18424527, 19906180.
